SynGO synapse annotation of Grip2
Organism: Rattus norvegicus
Type: Gene Ontology causal activity model
Rationale: Fig.2: "Distribution and subcellular fractionation of GRIP1 and GRIP2 protein in brain" - Literal: "Treatment of synaptic plasma membrane fractions with various detergents to generate PSD fractions demonstrated that GRIP1 and GRIP2 were enriched in the PSD (Fig.2 e)" Note: the localization of GRIP2 is not as well described as of GRIP1 in this paper.. Experimental description: "To specifically examine the tissue distribution of GRIP1 and GRIP2, various rat tissues were analyzed by Western blot techniques using the GRIP1- and GRIP2-specific antibodies."
Gene products: Grip2

Annotated activities:
1. activity of Grip2 [cell fractionation, immunodetection assay, qualitative western immunoblotting: PMID 10436050]
   occurs in: postsynaptic density (part of brain) [PMID 10436050]